Chromosome-level genome assembly of Amorphophallus konjac provides insights into konjac glucomannan biosynthesis
A chromosome-level genome assembly of Amorphophallus konjac provides insights into konjac glucomannan biosynthesis. Yong Gao, et al. Comput Struct Biotechnol J. 2022;20:1002-1011. PMC8860920, F7

Chromosome positions of KGM synthesis-related genes and putative biosynthetic pathway of KGM. (A) Positions of KGM synthesis-related genes distributed on chromosomes 5 and 11. (B) Putative biosynthetic pathway of KGM. Group 1, group 2 and group 3 are highlighted in green, orange and red, respectively. Dash lines represent speculative pathways. Sucrose synthase (SuS), invertase (INV), phosphoglucose isomerase (PGI), phosphoglucomutase (PGM), phosphomannose isomerase (PMI), phosphomannomutase (PMM), starch synthase (SS), GDP-mannose pyrophosphorylase (GMPP), UDP-glucose pyrophosphorylase (UGP), ADP-glucose pyrophosphorylase (AGP), fructokinase (FRK), hexokinase (HXK), starch branching enzyme (SBE), cellulose synthase-like A (CSLA), Cellulose synthase-like D (CSLD), mannan-synthesis related 1 (MSR1).

Automatic matches of the figure's words to Homo sapiens gene names (unchecked): SS3, MSR1
